Pathway figure: Schematic representation proposed for the plausible mechanisms of action of 10058-F4 in APL-derived NB4 cells
Paper: NF-κB-dependent Mechanism of Action of c-Myc Inhibitor 10058-F4: Highlighting a Promising Effect of c-Myc Inhibition in Leukemia Cells, Irrespective of p53 Status. Mohammad Sayyadi, et al. Iran J Pharm Res. 2020 Winter;19(1):153-165. PMC7462502, F8
Candidate Homo sapiens genes, from OCR of the figure and alias matching: BAX, BAD, CLEC4D, PIK3CA, PIK3CG, PIK3R3, PIK3R4, PIK3CB, PIK3CD, PIK3R5, PIK3R6

Caption: Schematic representation proposed for the plausible mechanisms of action of 10058-F4 in APL-derived NB4 cells. Through inhibition of c-Myc, 10058-F4 augmented the intracellular level of ROS and induced caspase-3-dependent apoptotic cell death in NB4 cells through suppression of the NF-κB signaling pathway. This favorable anti-leukemic activity could be attenuated through activation of the PI3K signaling pathway. Suppression of the PI3K axis using CAL-101 eliminated the compensatory effect of this pathway on 10058-F4-induced cytotoxic effect and promoted a more significant apoptotic cell death in NB4 cells
